Calystegin A3 (cpd07736) in ModelSEED biochemistry

formula C7H14NO3, charge 1, mass 159.0; SMILES O[C@@H]1CC2CCC(O)([NH2+]2)[C@@H]1O; InChIKey XOCBOVUINUHZJA-RKXXOXFUSA-O

Synonyms: Calystegine A3; calystegine A3

KEGG C10850; MetaCyc CPD-8001

Formed in:
- Pseudotropine => Calystegin A3 (rxn04568)
- UNKNOWN <=> Calystegin A3 (rxn24725)